Regulated entity: OGDC
Type: complex
Organism: Homo sapiens
Identifier: SIGNOR-C397
Members: DLD, DLST, OGDH, OGDHL

Curated causal relations that act on it:
1. RIPK3 (Receptor-interacting serine/threonine-protein kinase 3) up-regulates the activity of OGDC (complex) by phosphorylation.
  Evidence (PMID 29358703; in vitro): Here, we show that RIP3 activates the pyruvate dehydrogenase complex (PDC, also known as PDH), the rate-limiting enzyme linking glycolysis to aerobic respiration, by directly phosphorylating the PDC E3 subunit (PDC-E3) on T135.
2. DLD (Dihydrolipoyl dehydrogenase, mitochondrial) is a component of OGDC (complex).
  Evidence (PMID 15953811; Homo sapiens): The α-ketoglutarate–dehydrogenase complex is a complex including multiple copies of three proteins: E1k (α-ketoglutarate dehydrogenase), E2k (dihydrolipoyl succinyltransferase), and E3 (dihydrolipoamide dehydrogenase) (Fig. 2). The consecutive action of the three catalytic components of KGDHC results in oxidative decarboxylation of 2-oxoglutarate, preserving the energy in the form of succinylCoA and NADH.
3. DLST (Dihydrolipoyllysine-residue succinyltransferase component of 2-oxoglutarate dehydrogenase complex, mitochondrial) is a component of OGDC (complex).
  Evidence (PMID 15953811; Homo sapiens): The α-ketoglutarate–dehydrogenase complex is a complex including multiple copies of three proteins: E1k (α-ketoglutarate dehydrogenase), E2k (dihydrolipoyl succinyltransferase), and E3 (dihydrolipoamide dehydrogenase) (Fig. 2). The consecutive action of the three catalytic components of KGDHC results in oxidative decarboxylation of 2-oxoglutarate, preserving the energy in the form of succinylCoA and NADH.
4. OGDH (2-oxoglutarate dehydrogenase complex component E1) is a component of OGDC (complex).
  Evidence (PMID 15953811; Homo sapiens): The α-ketoglutarate–dehydrogenase complex is a complex including multiple copies of three proteins: E1k (α-ketoglutarate dehydrogenase), E2k (dihydrolipoyl succinyltransferase), and E3 (dihydrolipoamide dehydrogenase) (Fig. 2). The consecutive action of the three catalytic components of KGDHC results in oxidative decarboxylation of 2-oxoglutarate, preserving the energy in the form of succinylCoA and NADH.
5. OGDHL (2-oxoglutarate dehydrogenase-like, mitochondrial) is a component of OGDC (complex).
  Evidence (PMID 15953811; Homo sapiens): The α-ketoglutarate–dehydrogenase complex is a complex including multiple copies of three proteins: E1k (α-ketoglutarate dehydrogenase), E2k (dihydrolipoyl succinyltransferase), and E3 (dihydrolipoamide dehydrogenase) (Fig. 2). The consecutive action of the three catalytic components of KGDHC results in oxidative decarboxylation of 2-oxoglutarate, preserving the energy in the form of succinylCoA and NADH.